MNXR108687: N-acetyl-D-galactosaminoglycan acetylhydrolase

Reaction: N-acetyl-D-galactosaminoglycan (MNXM12348) + H2O (WATER) = acetate (MNXM26) + a [protein] alpha-D-galactosamine (MNXM8490)
Not balanced or not checked.
Compounds:
- N-acetyl-D-galactosaminoglycan (MNXM12348; chebi:16186)
- H2O (WATER; mnx:WATER), H2O, charge 0, SMILES [H]O[H]
- acetate (MNXM26; chebi:30089), C2H3O2, charge -1, SMILES CC(=O)[O-]
- a [protein] alpha-D-galactosamine (MNXM8490; metacycM:CPD-8572), C9H16N2O6*3, charge 1, SMILES [*]N[C@H](C([*])=O)C([*])O[C@H]1O[C@H](CO)[C@H](O)[C@H](O)[C@H]1[NH3+]
EC numbers: 3.1.1.58 (N-acetylgalactosaminoglycan deacetylase)

The same reaction in each source database:
- KEGG R04146 (N-acetyl-D-galactosaminoglycan acetylhydrolase): N-Acetyl-D-galactosaminoglycan + H2O <=> D-Galactosaminoglycan + Acetate
- ModelSEED rxn06603 (N-Acetyl-D-galactosaminoglycan acetylhydrolase; R04146): H2O + N-Acetyl-D-galactosaminoglycan = Acetate + D-Galactosaminoglycan
